Pathway figure: The roles of retrotransposons in adult neurogenesis
Paper: Retrotransposon: an insight into neurological disorders from perspectives of neurodevelopment and aging. Wenchuan Zhang, et al. Transl Neurodegener. 2025;14(NA). PMC11934714, F2
Automatic matches of the figure's words to Homo sapiens gene names (unchecked): HDAC1, SOX2, CTNNB1, MECP2, NTRK3, SOX11, YTHDC1, TET1, NAT1, TUT7

Caption: a The roles of retrotransposons in adult neurogenesis. L1 mRNA levels are low during NSC self-renewal and gradually increase as NSCs differentiate into neurons [78]. L1 is inhibited by the Sox2/HDAC1 complex formed during NSC self-renewal, and the inhibitory complex is reduced when NSCs differentiate into NPCs [55]. At this time, astrocytes secrete Wnt proteins, which trigger the Wnt-β-catenin signaling pathway in NSCs, in which the downstream signaling molecule TCF/LEF binds to and activates L1, which has been hypothesized to potentially facilitate NSC to NPC differentiation in this process [70–72]. During NPC differentiation into neurons, Sox11 binds to and activates L1 and L1 mRNA is thought to bind to the PRC2 protein, which regulates gene expression in NPCs and inhibits NPC differentiation [75, 76, 79]. Finally, the maturation of neuronal morphology during neuronal maturation is inhibited by L1 retrotransposition [78]. b The role of retrotransposons in embryonic neurogenesis. HERV-K (HML-2) expresses Env protein, which interacts with NTRK3 and CD98HC, respectively, and promotes hESC self-renewal and inhibits hESC differentiation [84, 85]. HERV-H RNA also plays a role in promoting hESC self-renewal and inhibiting hESC differentiation. HERV-H RNA is regulated in two ways: (1) NAT1 promotes translation of TUT7 mRNA, and TUT7 promotes degradation of HERV-H RNA [86]; and (2) HERV-H RNA is extensively modified by m6A in hESCs, and YTHDC2 specifically occupies the m6A-modified HERV-H RNA by interacting with the LTR7/HERV-H genomic locus. Subsequently, YTHDC2 recruits TET1 to prevent epigenetic silencing of HERV-H [87]. During NSC differentiation, L1 interacts with lncRNA to inhibit NSC differentiation [88]. It remains to be determined whether the mechanism of adult versus embryonic neurogenesis is conserved during NSC differentiation. RT, retrotranspose
